# stage III sporulation protein AH
KEGG ortholog K06397
Symbol: spoIIIAH

## Functional classification
KEGG Orthology (KO) > Not Included in Pathway or Brite > Unclassified: signaling and cellular processes > Cell growth

## Genes in model organisms
Bacillus subtilis subsp. subtilis 168: spoIIIAH

## Cross-references
TC: 1.A.34.1.1

## References
Meisner J et al. A channel connecting the mother cell and forespore during bacterial endospore formation. Proc Natl Acad Sci U S A 105:15100-5 (2008) PMID:18812514
